# 4alpha-Methyl-5alpha-ergosta-8,14,24(28)-trien-3beta-ol + NADPH + H+ <=> 4alpha-Methylfecosterol + NADP+
KEGG reaction R07483

Equation
4alpha-Methyl-5alpha-ergosta-8,14,24(28)-trien-3beta-ol + NADPH + H+ <=> 4alpha-Methylfecosterol + NADP+

Compounds
- NADPH (C00005, C21H30N7O17P3)
- NADP+ (C00006, C21H29N7O17P3)
- H+ (C00080, H)
- 4alpha-Methyl-5alpha-ergosta-8,14,24(28)-trien-3beta-ol (C11508, C29H46O)
- 4alpha-Methylfecosterol (C15776, C29H48O)

Substrate-product pairs
- NADPH / NADP+ (RC00001)
- 4alpha-Methyl-5alpha-ergosta-8,14,24(28)-trien-3beta-ol / 4alpha-Methylfecosterol (RC01441)

Pathways
- Steroid biosynthesis (map00100)
- Metabolic pathways (map01100)
- Biosynthesis of secondary metabolites (map01110)

Modules
- Phytosterol biosynthesis, squalene 2,3-epoxide => campesterol/sitosterol (M00917)

Enzymes
- Delta14-sterol reductase (EC 1.3.1.70)

Orthologs
- Delta14-sterol reductase (TM7SF2, ERG24, K00222): human TM7SF2; budding yeast ERG24; Arabidopsis FK
